Pathway figure: Gene co-expression network of the 48 genes in the peroxisome proliferator-activated receptor pathway based on their expression values
Paper: Gene Expression Patterns Associated with Peroxisome Proliferator-activated Receptor (PPAR) Signaling in the Longissimus dorsi of Hanwoo (Korean Cattle). Dajeong Lim, et al. Asian-Australas J Anim Sci. 2015 Aug;28(8):1075-1083. PMC4478474, Figure 2
Candidate Homo sapiens genes, from OCR of the figure and alias matching: CPT2, ACOX1, ILK, ACSL4, ACSL6, ACOX2, AQP7, ACSL5, SLC27A1, PPARA, FADS2, PPARG, APOA1, PLIN1, RXRB, PLTP

Caption: Gene co-expression network of the 48 genes in the peroxisome proliferator-activated receptor pathway based on their expression values. To assess correlations, we calculated the Pearson’s correlation coefficient (r) between all gene pairs. Edges join genes with co-expression correlation (Pearson’s r) ≥0.65. The red members indicate significantly differentially expressed genes from the analysis of variance test.
